Relations of Homo sapiens GRWD1 in Comparative Toxicogenomics Database, through Pathway Commons
Pathway Commons computed the links between genes from records about chemicals. Many just mean that two genes share a chemical or a treatment in the cited papers.

GRWD1 has its state changed by OGA.
GRWD1 is affected by 17beta-estradiol [PMID 31614463]; 2,2',4,4'-Tetrabromodiphenyl ether [PMID 31675489]; 2,4,6-tribromophenol [PMID 31675489]; 3,3',5,5'-tetrabromobisphenol A [PMID 31675489]; Cinobufagin [PMID 35447139]; Copper [PMID 24690739]; FR900359 [PMID 37730182]; N(alpha)-methyl-L-tryptophan [PMID 31054353]; aflatoxin B1 [PMID 30157460]; all-trans-retinoic acid [PMID 23724009]; bisphenol A [PMID 31675489, 37567409]; cadmium atom [PMID 33040242]; caffeine [PMID 35688186]; cylindrospermopsin [PMID 24921660]; decabromodiphenyl ether [PMID 31675489]; dioxygen [PMID 26516004]; disulfiram [PMID 24690739]; doxorubicin [PMID 29803840]; enzyme inhibitor [PMID 23301498]; hydralazine [PMID 17183730]; ivermectin [PMID 32959892]; menadione [PMID 20044591]; progesterone [PMID 18037150]; ribonucleotide; sodium arsenite [PMID 34032870].
GRWD1 is affected by temozolomide [PMID 31758290]; valproic acid [PMID 17183730, 29154799].